Candidate Homo sapiens genes, from OCR of the figure and alias matching: TLR4, UNK, SEA

Caption: The protective effects of sea cucumber and wild blueberry extracts on acute respiratory distress syndrome (ARDS) model of acute lung injury (ALI) and the underlying mechanisms. Schematic view of the TLR4 and signaling pathway for C. frondosa extracts and V. angustifolium extracts as well as their combinations in the metabolism of LPS-induced infection. The extracts of C. frondosa extracts and V. angustifolium act by repressing NFκB and MAPK signaling pathways. The dotted lines represent postulated cell signaling pathways. TLR4, toll-like receptor 4; MAPK, mitogen-activated protein kinase; LPS, lipopolysaccharide; JNK, c-JUN N-terminal kinases; ERK, serine/threonine protein kinase; COX-2, cyclooxygenase-2; NF-κB, nuclear factor kappa B; iNOS, nitric oxide synthase; NO, nitric oxide; PGE2, prostaglandin E2, IL-1β, IL-4, IL-6, Interleukins; TNF-α, tissue necrosis factor-alpha.
Paper: Sea Cucumber and Blueberry Extracts Suppress Inflammation and Reduce Acute Lung Injury through the Regulation of NF-κB/MAPK/JNK Signaling Pathway in Lipopolysaccharide-Treated C57BL/6 Mice. Oladapo F. Fagbohun, et al. Molecules. 2024 Apr;29(7):1511. PMC11013731, F6
Pathway figure: Sea Cucumber and Blueberry Extracts Suppress Inflammation and Reduce Acute Lung Injury through the Regulation of NFKB/MAPK/JNK Signaling Pathway in Lipopolysaccharide-Treated C57BL/6 Mice
